Reaction: (R)-2-hydroxyglutarate (MNXM1094088) + A (MNXM35) = AH2 (MNXM1102421) + 2-oxoglutarate (MNXM1368744)
Not balanced or not checked.
Compounds:
- (R)-2-hydroxyglutarate (MNXM1094088; chebi:15801), C5H6O5, charge -2, SMILES O=C([O-])CC[C@@H](O)C(=O)[O-]
- A (MNXM35; chebi:13193), H4*, charge 0, SMILES [H][*]([H])([H])[H]
- AH2 (MNXM1102421; seedM:cpd11610)
- 2-oxoglutarate (MNXM1368744; chebi:16810), C5H4O5, charge -2, SMILES O=C([O-])CCC(=O)C(=O)[O-]

The same reaction in each source database:
- ModelSEED: (R)-2-Hydroxyglutarate + A = 2-Oxoglutarate + AH2

Names: (R)-2-hydroxyglutarate:acceptor 2-oxidoreductase; D-2-hydroxyglutarate dehydrogenase
EC numbers: 1.1.99.39 (D-2-hydroxyglutarate dehydrogenase)
Source identifiers: ModelSEED rxn40333
MetaNetX MNXR190343
